Pathway figure: Transcriptome Variability in Keratocystic Odontogenic Tumor Suggests Distinct Molecular Subtypes
Paper: Transcriptome Variability in Keratocystic Odontogenic Tumor Suggests Distinct Molecular Subtypes. Shijia Hu, et al. Sci Rep. 2016;6:24236. PMC4828651, F4
Possible Homo sapiens genes, matched automatically to the figure's text: SHH, HHIP, GRK2, ARRB2, SUFU

Caption: The upregulated and downregulated molecules of the pathway is shown according to the legend.
